An enzyme

Reaction:
(1) carboxynorspermidine + H2O + NADP+ = L-aspartate 4-semialdehyde + propane-1,3-diamine + NADPH + H+
(2) carboxyspermidine + H2O + NADP+ = L-aspartate 4-semialdehyde + putrescine + NADPH + H+

Reactions in KEGG:
1,3-Diaminopropane + L-Aspartate 4-semialdehyde + NADPH + H+ <=> Carboxynorspermidine + H2O + NADP+ (R09080)
Putrescine + L-Aspartate 4-semialdehyde + NADPH + H+ <=> Carboxyspermidine + H2O + NADP+ (R09079)

Substrates:
carboxynorspermidine; H2O; NADP+; carboxyspermidine

Products:
L-aspartate 4-semialdehyde; propane-1,3-diamine; NADPH; H+; putrescine

Pathways:
Arginine and proline metabolism (map00330)
Metabolic pathways (map01100)

The enzyme described above: carboxynorspermidine synthase
EC 1.5.1.43
Class: Oxidoreductases > Acting on the CH-NH group of donors > With NAD+ or NADP+ as acceptor
Systematic name: carboxynorspermidine:NADP+ oxidoreductase
Also called: carboxynorspermidine dehydrogenase; carboxyspermidine dehydrogenase; CASDH; CANSDH; VC1624 (gene name)

Comment:
The reaction takes place in the opposite direction. Part of a bacterial polyamine biosynthesis pathway. L-aspartate 4-semialdehyde and propane-1,3-diamine/putrescine form a Schiff base that is reduced to form carboxynorspermidine/carboxyspermidine, respectively [1]. The enzyme from the bacterium Vibrio cholerae is essential for biofilm formation [2]. The enzyme from Campylobacter jejuni only produces carboxyspermidine in vivo even though it also can produce carboxynorspermidine in vitro [3].

Orthologs:
carboxynorspermidine synthase (cansdh, K13746)

History:
EC 1.5.1.43 created 2012

References:
Nakao H et al. Purification and some properties of carboxynorspermidine synthase participating in a novel biosynthetic pathway for norspermidine in Vibrio alginolyticus. J Gen Microbiol 137:1737-42 (1991) PMID:1955861
Lee J et al. An alternative polyamine biosynthetic pathway is widespread in bacteria and essential for biofilm formation in Vibrio cholerae. J Biol Chem 284:9899-907 (2009) PMID:19196710
Hanfrey CC et al. Alternative spermidine biosynthetic route is critical for growth of Campylobacter jejuni and is the dominant polyamine pathway in human gut microbiota. J Biol Chem 286:43301-12 (2011) PMID:22025614
